4-(5-benzo(1,3)dioxol-5-yl-4-pyridin-2-yl-1H-imidazol-2-yl)benzamide (part 107 of 119)
Homo sapiens, Comparative Toxicogenomics Database, MeSH C459179

- [NOG protein co-treated with Valproic Acid co-treated with dorsomorphin co-treated with 4-(5-benzo(1,3)dioxol-5-yl-4-pyridin-2-yl-1H-imidazol-2-yl)benzamide] results in decreased expression of SERF1A mRNA (PMID 27188386)
- [NOG protein co-treated with Valproic Acid co-treated with dorsomorphin co-treated with 4-(5-benzo(1,3)dioxol-5-yl-4-pyridin-2-yl-1H-imidazol-2-yl)benzamide] results in decreased expression of SERF2 mRNA (PMID 27188386)
- [NOG protein co-treated with Valproic Acid co-treated with dorsomorphin co-treated with 4-(5-benzo(1,3)dioxol-5-yl-4-pyridin-2-yl-1H-imidazol-2-yl)benzamide] results in decreased expression of SERINC5 mRNA (PMID 27188386)
- [NOG protein co-treated with Valproic Acid co-treated with dorsomorphin co-treated with 4-(5-benzo(1,3)dioxol-5-yl-4-pyridin-2-yl-1H-imidazol-2-yl)benzamide] results in decreased expression of SERPINB1 mRNA (PMID 27188386)
- [NOG protein co-treated with Valproic Acid co-treated with dorsomorphin co-treated with 4-(5-benzo(1,3)dioxol-5-yl-4-pyridin-2-yl-1H-imidazol-2-yl)benzamide] results in decreased expression of SERPINF1 mRNA (PMID 27188386)
- [NOG protein co-treated with Valproic Acid co-treated with dorsomorphin co-treated with 4-(5-benzo(1,3)dioxol-5-yl-4-pyridin-2-yl-1H-imidazol-2-yl)benzamide] results in decreased expression of SERPING1 mRNA (PMID 27188386)
- [NOG protein co-treated with Valproic Acid co-treated with dorsomorphin co-treated with 4-(5-benzo(1,3)dioxol-5-yl-4-pyridin-2-yl-1H-imidazol-2-yl)benzamide] results in decreased expression of SERPINH1 mRNA (PMID 27188386)
- [NOG protein co-treated with Valproic Acid co-treated with dorsomorphin co-treated with 4-(5-benzo(1,3)dioxol-5-yl-4-pyridin-2-yl-1H-imidazol-2-yl)benzamide] results in decreased expression of SESN3 mRNA (PMID 27188386)
- [NOG protein co-treated with Valproic Acid co-treated with dorsomorphin co-treated with 4-(5-benzo(1,3)dioxol-5-yl-4-pyridin-2-yl-1H-imidazol-2-yl)benzamide] results in decreased expression of SETDB1 mRNA (PMID 27188386)
- [NOG protein co-treated with Valproic Acid co-treated with dorsomorphin co-treated with 4-(5-benzo(1,3)dioxol-5-yl-4-pyridin-2-yl-1H-imidazol-2-yl)benzamide] results in decreased expression of SFPQ mRNA (PMID 27188386)
- [NOG protein co-treated with Valproic Acid co-treated with dorsomorphin co-treated with 4-(5-benzo(1,3)dioxol-5-yl-4-pyridin-2-yl-1H-imidazol-2-yl)benzamide] results in decreased expression of SFRP1 mRNA (PMID 27188386)
- [NOG protein co-treated with Valproic Acid co-treated with dorsomorphin co-treated with 4-(5-benzo(1,3)dioxol-5-yl-4-pyridin-2-yl-1H-imidazol-2-yl)benzamide] results in decreased expression of SFRP2 mRNA (PMID 27188386)
- [NOG protein co-treated with Valproic Acid co-treated with dorsomorphin co-treated with 4-(5-benzo(1,3)dioxol-5-yl-4-pyridin-2-yl-1H-imidazol-2-yl)benzamide] results in decreased expression of SGCB mRNA (PMID 27188386)
- [NOG protein co-treated with Valproic Acid co-treated with dorsomorphin co-treated with 4-(5-benzo(1,3)dioxol-5-yl-4-pyridin-2-yl-1H-imidazol-2-yl)benzamide] results in decreased expression of SGK2 mRNA (PMID 27188386)
- [NOG protein co-treated with Valproic Acid co-treated with dorsomorphin co-treated with 4-(5-benzo(1,3)dioxol-5-yl-4-pyridin-2-yl-1H-imidazol-2-yl)benzamide] results in decreased expression of SGPL1 mRNA (PMID 27188386)
- [NOG protein co-treated with Valproic Acid co-treated with dorsomorphin co-treated with 4-(5-benzo(1,3)dioxol-5-yl-4-pyridin-2-yl-1H-imidazol-2-yl)benzamide] results in decreased expression of SH3BP2 mRNA (PMID 27188386)
- [NOG protein co-treated with Valproic Acid co-treated with dorsomorphin co-treated with 4-(5-benzo(1,3)dioxol-5-yl-4-pyridin-2-yl-1H-imidazol-2-yl)benzamide] results in decreased expression of SHANK3 mRNA (PMID 27188386)
- [NOG protein co-treated with Valproic Acid co-treated with dorsomorphin co-treated with 4-(5-benzo(1,3)dioxol-5-yl-4-pyridin-2-yl-1H-imidazol-2-yl)benzamide] results in decreased expression of SHC4 mRNA (PMID 27188386)
- [NOG protein co-treated with Valproic Acid co-treated with dorsomorphin co-treated with 4-(5-benzo(1,3)dioxol-5-yl-4-pyridin-2-yl-1H-imidazol-2-yl)benzamide] results in decreased expression of SHISA2 mRNA (PMID 27188386)
- [NOG protein co-treated with Valproic Acid co-treated with dorsomorphin co-treated with 4-(5-benzo(1,3)dioxol-5-yl-4-pyridin-2-yl-1H-imidazol-2-yl)benzamide] results in decreased expression of SHISAL1 mRNA (PMID 27188386)
- [NOG protein co-treated with Valproic Acid co-treated with dorsomorphin co-treated with 4-(5-benzo(1,3)dioxol-5-yl-4-pyridin-2-yl-1H-imidazol-2-yl)benzamide] results in decreased expression of SHLD1 mRNA (PMID 27188386)
- [NOG protein co-treated with Valproic Acid co-treated with dorsomorphin co-treated with 4-(5-benzo(1,3)dioxol-5-yl-4-pyridin-2-yl-1H-imidazol-2-yl)benzamide] results in decreased expression of SIK3 mRNA (PMID 27188386)
- [NOG protein co-treated with Valproic Acid co-treated with dorsomorphin co-treated with 4-(5-benzo(1,3)dioxol-5-yl-4-pyridin-2-yl-1H-imidazol-2-yl)benzamide] results in decreased expression of SIM2 mRNA (PMID 27188386)
- [NOG protein co-treated with Valproic Acid co-treated with dorsomorphin co-treated with 4-(5-benzo(1,3)dioxol-5-yl-4-pyridin-2-yl-1H-imidazol-2-yl)benzamide] results in decreased expression of SINHCAF mRNA (PMID 27188386)
- [NOG protein co-treated with Valproic Acid co-treated with dorsomorphin co-treated with 4-(5-benzo(1,3)dioxol-5-yl-4-pyridin-2-yl-1H-imidazol-2-yl)benzamide] results in decreased expression of SIPA1L1 mRNA (PMID 27188386)
- [NOG protein co-treated with Valproic Acid co-treated with dorsomorphin co-treated with 4-(5-benzo(1,3)dioxol-5-yl-4-pyridin-2-yl-1H-imidazol-2-yl)benzamide] results in decreased expression of SIPA1L3 mRNA (PMID 27188386)
- [NOG protein co-treated with Valproic Acid co-treated with dorsomorphin co-treated with 4-(5-benzo(1,3)dioxol-5-yl-4-pyridin-2-yl-1H-imidazol-2-yl)benzamide] results in decreased expression of SIX3-AS1 mRNA (PMID 27188386)
- [NOG protein co-treated with Valproic Acid co-treated with dorsomorphin co-treated with 4-(5-benzo(1,3)dioxol-5-yl-4-pyridin-2-yl-1H-imidazol-2-yl)benzamide] results in decreased expression of SIX3 mRNA (PMID 27188386)
- [NOG protein co-treated with Valproic Acid co-treated with dorsomorphin co-treated with 4-(5-benzo(1,3)dioxol-5-yl-4-pyridin-2-yl-1H-imidazol-2-yl)benzamide] results in decreased expression of SIX5 mRNA (PMID 27188386)
- [NOG protein co-treated with Valproic Acid co-treated with dorsomorphin co-treated with 4-(5-benzo(1,3)dioxol-5-yl-4-pyridin-2-yl-1H-imidazol-2-yl)benzamide] results in decreased expression of SKIDA1 mRNA (PMID 27188386)
- [NOG protein co-treated with Valproic Acid co-treated with dorsomorphin co-treated with 4-(5-benzo(1,3)dioxol-5-yl-4-pyridin-2-yl-1H-imidazol-2-yl)benzamide] results in decreased expression of SKP2 mRNA (PMID 27188386)
- [NOG protein co-treated with Valproic Acid co-treated with dorsomorphin co-treated with 4-(5-benzo(1,3)dioxol-5-yl-4-pyridin-2-yl-1H-imidazol-2-yl)benzamide] results in decreased expression of SLAIN2 mRNA (PMID 27188386)
- [NOG protein co-treated with Valproic Acid co-treated with dorsomorphin co-treated with 4-(5-benzo(1,3)dioxol-5-yl-4-pyridin-2-yl-1H-imidazol-2-yl)benzamide] results in decreased expression of SLC11A2 mRNA (PMID 27188386)
- [NOG protein co-treated with Valproic Acid co-treated with dorsomorphin co-treated with 4-(5-benzo(1,3)dioxol-5-yl-4-pyridin-2-yl-1H-imidazol-2-yl)benzamide] results in decreased expression of SLC12A7 mRNA (PMID 27188386)
- [NOG protein co-treated with Valproic Acid co-treated with dorsomorphin co-treated with 4-(5-benzo(1,3)dioxol-5-yl-4-pyridin-2-yl-1H-imidazol-2-yl)benzamide] results in decreased expression of SLC16A5 mRNA (PMID 27188386)
- [NOG protein co-treated with Valproic Acid co-treated with dorsomorphin co-treated with 4-(5-benzo(1,3)dioxol-5-yl-4-pyridin-2-yl-1H-imidazol-2-yl)benzamide] results in decreased expression of SLC1A6 mRNA (PMID 27188386)
- [NOG protein co-treated with Valproic Acid co-treated with dorsomorphin co-treated with 4-(5-benzo(1,3)dioxol-5-yl-4-pyridin-2-yl-1H-imidazol-2-yl)benzamide] results in decreased expression of SLC25A21 mRNA (PMID 27188386)
- [NOG protein co-treated with Valproic Acid co-treated with dorsomorphin co-treated with 4-(5-benzo(1,3)dioxol-5-yl-4-pyridin-2-yl-1H-imidazol-2-yl)benzamide] results in decreased expression of SLC25A27 mRNA (PMID 27188386)
- [NOG protein co-treated with Valproic Acid co-treated with dorsomorphin co-treated with 4-(5-benzo(1,3)dioxol-5-yl-4-pyridin-2-yl-1H-imidazol-2-yl)benzamide] results in decreased expression of SLC25A29 mRNA (PMID 27188386)
- [NOG protein co-treated with Valproic Acid co-treated with dorsomorphin co-treated with 4-(5-benzo(1,3)dioxol-5-yl-4-pyridin-2-yl-1H-imidazol-2-yl)benzamide] results in decreased expression of SLC25A4 mRNA (PMID 27188386)
- [NOG protein co-treated with Valproic Acid co-treated with dorsomorphin co-treated with 4-(5-benzo(1,3)dioxol-5-yl-4-pyridin-2-yl-1H-imidazol-2-yl)benzamide] results in decreased expression of SLC25A53 mRNA (PMID 27188386)
- [NOG protein co-treated with Valproic Acid co-treated with dorsomorphin co-treated with 4-(5-benzo(1,3)dioxol-5-yl-4-pyridin-2-yl-1H-imidazol-2-yl)benzamide] results in decreased expression of SLC29A1 mRNA (PMID 27188386)
- [NOG protein co-treated with Valproic Acid co-treated with dorsomorphin co-treated with 4-(5-benzo(1,3)dioxol-5-yl-4-pyridin-2-yl-1H-imidazol-2-yl)benzamide] results in decreased expression of SLC35E2A mRNA (PMID 27188386)
- [NOG protein co-treated with Valproic Acid co-treated with dorsomorphin co-treated with 4-(5-benzo(1,3)dioxol-5-yl-4-pyridin-2-yl-1H-imidazol-2-yl)benzamide] results in decreased expression of SLC35E2B mRNA (PMID 27188386)
- [NOG protein co-treated with Valproic Acid co-treated with dorsomorphin co-treated with 4-(5-benzo(1,3)dioxol-5-yl-4-pyridin-2-yl-1H-imidazol-2-yl)benzamide] results in decreased expression of SLC35G1 mRNA (PMID 27188386)
- [NOG protein co-treated with Valproic Acid co-treated with dorsomorphin co-treated with 4-(5-benzo(1,3)dioxol-5-yl-4-pyridin-2-yl-1H-imidazol-2-yl)benzamide] results in decreased expression of SLC39A6 mRNA (PMID 27188386)
- [NOG protein co-treated with Valproic Acid co-treated with dorsomorphin co-treated with 4-(5-benzo(1,3)dioxol-5-yl-4-pyridin-2-yl-1H-imidazol-2-yl)benzamide] results in decreased expression of SLC6A16 mRNA (PMID 27188386)
- [NOG protein co-treated with Valproic Acid co-treated with dorsomorphin co-treated with 4-(5-benzo(1,3)dioxol-5-yl-4-pyridin-2-yl-1H-imidazol-2-yl)benzamide] results in decreased expression of SLC6A8 mRNA (PMID 27188386)
- [NOG protein co-treated with Valproic Acid co-treated with dorsomorphin co-treated with 4-(5-benzo(1,3)dioxol-5-yl-4-pyridin-2-yl-1H-imidazol-2-yl)benzamide] results in decreased expression of SLC7A8 mRNA (PMID 27188386)
- [NOG protein co-treated with Valproic Acid co-treated with dorsomorphin co-treated with 4-(5-benzo(1,3)dioxol-5-yl-4-pyridin-2-yl-1H-imidazol-2-yl)benzamide] results in decreased expression of SLC9A3-OT1 mRNA (PMID 27188386)
- [NOG protein co-treated with Valproic Acid co-treated with dorsomorphin co-treated with 4-(5-benzo(1,3)dioxol-5-yl-4-pyridin-2-yl-1H-imidazol-2-yl)benzamide] results in decreased expression of SLC9B2 mRNA (PMID 27188386)
- [NOG protein co-treated with Valproic Acid co-treated with dorsomorphin co-treated with 4-(5-benzo(1,3)dioxol-5-yl-4-pyridin-2-yl-1H-imidazol-2-yl)benzamide] results in decreased expression of SMAD2 mRNA (PMID 27188386)
- [NOG protein co-treated with Valproic Acid co-treated with dorsomorphin co-treated with 4-(5-benzo(1,3)dioxol-5-yl-4-pyridin-2-yl-1H-imidazol-2-yl)benzamide] results in decreased expression of SMAD4 mRNA (PMID 27188386)
- [NOG protein co-treated with Valproic Acid co-treated with dorsomorphin co-treated with 4-(5-benzo(1,3)dioxol-5-yl-4-pyridin-2-yl-1H-imidazol-2-yl)benzamide] results in decreased expression of SMAD9 mRNA (PMID 27188386)
- [NOG protein co-treated with Valproic Acid co-treated with dorsomorphin co-treated with 4-(5-benzo(1,3)dioxol-5-yl-4-pyridin-2-yl-1H-imidazol-2-yl)benzamide] results in decreased expression of SMIM14 mRNA (PMID 27188386)
- [NOG protein co-treated with Valproic Acid co-treated with dorsomorphin co-treated with 4-(5-benzo(1,3)dioxol-5-yl-4-pyridin-2-yl-1H-imidazol-2-yl)benzamide] results in decreased expression of SMIM7 mRNA (PMID 27188386)
- [NOG protein co-treated with Valproic Acid co-treated with dorsomorphin co-treated with 4-(5-benzo(1,3)dioxol-5-yl-4-pyridin-2-yl-1H-imidazol-2-yl)benzamide] results in decreased expression of SMOC1 mRNA (PMID 27188386)
- [NOG protein co-treated with Valproic Acid co-treated with dorsomorphin co-treated with 4-(5-benzo(1,3)dioxol-5-yl-4-pyridin-2-yl-1H-imidazol-2-yl)benzamide] results in decreased expression of SMO mRNA (PMID 27188386)
- [NOG protein co-treated with Valproic Acid co-treated with dorsomorphin co-treated with 4-(5-benzo(1,3)dioxol-5-yl-4-pyridin-2-yl-1H-imidazol-2-yl)benzamide] results in decreased expression of SNAPC3 mRNA (PMID 27188386)
- [NOG protein co-treated with Valproic Acid co-treated with dorsomorphin co-treated with 4-(5-benzo(1,3)dioxol-5-yl-4-pyridin-2-yl-1H-imidazol-2-yl)benzamide] results in decreased expression of SNTB2 mRNA (PMID 27188386)
- [NOG protein co-treated with Valproic Acid co-treated with dorsomorphin co-treated with 4-(5-benzo(1,3)dioxol-5-yl-4-pyridin-2-yl-1H-imidazol-2-yl)benzamide] results in decreased expression of SNX25 mRNA (PMID 27188386)
- [NOG protein co-treated with Valproic Acid co-treated with dorsomorphin co-treated with 4-(5-benzo(1,3)dioxol-5-yl-4-pyridin-2-yl-1H-imidazol-2-yl)benzamide] results in decreased expression of SNX33 mRNA (PMID 27188386)
- [NOG protein co-treated with Valproic Acid co-treated with dorsomorphin co-treated with 4-(5-benzo(1,3)dioxol-5-yl-4-pyridin-2-yl-1H-imidazol-2-yl)benzamide] results in decreased expression of SOCS3 mRNA (PMID 27188386)
- [NOG protein co-treated with Valproic Acid co-treated with dorsomorphin co-treated with 4-(5-benzo(1,3)dioxol-5-yl-4-pyridin-2-yl-1H-imidazol-2-yl)benzamide] results in decreased expression of SORCS2 mRNA (PMID 27188386)
- [NOG protein co-treated with Valproic Acid co-treated with dorsomorphin co-treated with 4-(5-benzo(1,3)dioxol-5-yl-4-pyridin-2-yl-1H-imidazol-2-yl)benzamide] results in decreased expression of SORD mRNA (PMID 27188386)
- [NOG protein co-treated with Valproic Acid co-treated with dorsomorphin co-treated with 4-(5-benzo(1,3)dioxol-5-yl-4-pyridin-2-yl-1H-imidazol-2-yl)benzamide] results in decreased expression of SOX11 mRNA (PMID 27188386)
- [NOG protein co-treated with Valproic Acid co-treated with dorsomorphin co-treated with 4-(5-benzo(1,3)dioxol-5-yl-4-pyridin-2-yl-1H-imidazol-2-yl)benzamide] results in decreased expression of SOX12 mRNA (PMID 27188386)
- [NOG protein co-treated with Valproic Acid co-treated with dorsomorphin co-treated with 4-(5-benzo(1,3)dioxol-5-yl-4-pyridin-2-yl-1H-imidazol-2-yl)benzamide] results in decreased expression of SOX2 mRNA (PMID 27188386)
- [NOG protein co-treated with Valproic Acid co-treated with dorsomorphin co-treated with 4-(5-benzo(1,3)dioxol-5-yl-4-pyridin-2-yl-1H-imidazol-2-yl)benzamide] results in decreased expression of SOX2-OT mRNA (PMID 27188386)
- [NOG protein co-treated with Valproic Acid co-treated with dorsomorphin co-treated with 4-(5-benzo(1,3)dioxol-5-yl-4-pyridin-2-yl-1H-imidazol-2-yl)benzamide] results in decreased expression of SOX3 mRNA (PMID 27188386)
- [NOG protein co-treated with Valproic Acid co-treated with dorsomorphin co-treated with 4-(5-benzo(1,3)dioxol-5-yl-4-pyridin-2-yl-1H-imidazol-2-yl)benzamide] results in decreased expression of SOX4 mRNA (PMID 27188386)
- [NOG protein co-treated with Valproic Acid co-treated with dorsomorphin co-treated with 4-(5-benzo(1,3)dioxol-5-yl-4-pyridin-2-yl-1H-imidazol-2-yl)benzamide] results in decreased expression of SP8 mRNA (PMID 27188386)
- [NOG protein co-treated with Valproic Acid co-treated with dorsomorphin co-treated with 4-(5-benzo(1,3)dioxol-5-yl-4-pyridin-2-yl-1H-imidazol-2-yl)benzamide] results in decreased expression of SPAG9 mRNA (PMID 27188386)
- [NOG protein co-treated with Valproic Acid co-treated with dorsomorphin co-treated with 4-(5-benzo(1,3)dioxol-5-yl-4-pyridin-2-yl-1H-imidazol-2-yl)benzamide] results in decreased expression of SPAST mRNA (PMID 27188386)
- [NOG protein co-treated with Valproic Acid co-treated with dorsomorphin co-treated with 4-(5-benzo(1,3)dioxol-5-yl-4-pyridin-2-yl-1H-imidazol-2-yl)benzamide] results in decreased expression of SPATA18 mRNA (PMID 27188386)
- [NOG protein co-treated with Valproic Acid co-treated with dorsomorphin co-treated with 4-(5-benzo(1,3)dioxol-5-yl-4-pyridin-2-yl-1H-imidazol-2-yl)benzamide] results in decreased expression of SPATA6 mRNA (PMID 27188386)
- [NOG protein co-treated with Valproic Acid co-treated with dorsomorphin co-treated with 4-(5-benzo(1,3)dioxol-5-yl-4-pyridin-2-yl-1H-imidazol-2-yl)benzamide] results in decreased expression of SPIN3 mRNA (PMID 27188386)
- [NOG protein co-treated with Valproic Acid co-treated with dorsomorphin co-treated with 4-(5-benzo(1,3)dioxol-5-yl-4-pyridin-2-yl-1H-imidazol-2-yl)benzamide] results in decreased expression of SPON1 mRNA (PMID 27188386)
- [NOG protein co-treated with Valproic Acid co-treated with dorsomorphin co-treated with 4-(5-benzo(1,3)dioxol-5-yl-4-pyridin-2-yl-1H-imidazol-2-yl)benzamide] results in decreased expression of SPON2 mRNA (PMID 27188386)
- [NOG protein co-treated with Valproic Acid co-treated with dorsomorphin co-treated with 4-(5-benzo(1,3)dioxol-5-yl-4-pyridin-2-yl-1H-imidazol-2-yl)benzamide] results in decreased expression of SPOUT1 mRNA (PMID 27188386)
- [NOG protein co-treated with Valproic Acid co-treated with dorsomorphin co-treated with 4-(5-benzo(1,3)dioxol-5-yl-4-pyridin-2-yl-1H-imidazol-2-yl)benzamide] results in decreased expression of SPRED1 mRNA (PMID 27188386)
- [NOG protein co-treated with Valproic Acid co-treated with dorsomorphin co-treated with 4-(5-benzo(1,3)dioxol-5-yl-4-pyridin-2-yl-1H-imidazol-2-yl)benzamide] results in decreased expression of SPRY1 mRNA (PMID 27188386)
- [NOG protein co-treated with Valproic Acid co-treated with dorsomorphin co-treated with 4-(5-benzo(1,3)dioxol-5-yl-4-pyridin-2-yl-1H-imidazol-2-yl)benzamide] results in decreased expression of SQLE mRNA (PMID 27188386)
- [NOG protein co-treated with Valproic Acid co-treated with dorsomorphin co-treated with 4-(5-benzo(1,3)dioxol-5-yl-4-pyridin-2-yl-1H-imidazol-2-yl)benzamide] results in decreased expression of SRCIN1 mRNA (PMID 27188386)
- [NOG protein co-treated with Valproic Acid co-treated with dorsomorphin co-treated with 4-(5-benzo(1,3)dioxol-5-yl-4-pyridin-2-yl-1H-imidazol-2-yl)benzamide] results in decreased expression of SRC mRNA (PMID 27188386)
- [NOG protein co-treated with Valproic Acid co-treated with dorsomorphin co-treated with 4-(5-benzo(1,3)dioxol-5-yl-4-pyridin-2-yl-1H-imidazol-2-yl)benzamide] results in decreased expression of SREK1IP1 mRNA (PMID 27188386)
- [NOG protein co-treated with Valproic Acid co-treated with dorsomorphin co-treated with 4-(5-benzo(1,3)dioxol-5-yl-4-pyridin-2-yl-1H-imidazol-2-yl)benzamide] results in decreased expression of SREK1 mRNA (PMID 27188386)
- [NOG protein co-treated with Valproic Acid co-treated with dorsomorphin co-treated with 4-(5-benzo(1,3)dioxol-5-yl-4-pyridin-2-yl-1H-imidazol-2-yl)benzamide] results in decreased expression of SRSF11 mRNA (PMID 27188386)
- [NOG protein co-treated with Valproic Acid co-treated with dorsomorphin co-treated with 4-(5-benzo(1,3)dioxol-5-yl-4-pyridin-2-yl-1H-imidazol-2-yl)benzamide] results in decreased expression of SRSF12 mRNA (PMID 27188386)
- [NOG protein co-treated with Valproic Acid co-treated with dorsomorphin co-treated with 4-(5-benzo(1,3)dioxol-5-yl-4-pyridin-2-yl-1H-imidazol-2-yl)benzamide] results in decreased expression of SRSF5 mRNA (PMID 27188386)
- [NOG protein co-treated with Valproic Acid co-treated with dorsomorphin co-treated with 4-(5-benzo(1,3)dioxol-5-yl-4-pyridin-2-yl-1H-imidazol-2-yl)benzamide] results in decreased expression of SSX2IP mRNA (PMID 27188386)
- [NOG protein co-treated with Valproic Acid co-treated with dorsomorphin co-treated with 4-(5-benzo(1,3)dioxol-5-yl-4-pyridin-2-yl-1H-imidazol-2-yl)benzamide] results in decreased expression of ST3GAL3 mRNA (PMID 27188386)
- [NOG protein co-treated with Valproic Acid co-treated with dorsomorphin co-treated with 4-(5-benzo(1,3)dioxol-5-yl-4-pyridin-2-yl-1H-imidazol-2-yl)benzamide] results in decreased expression of ST6GALNAC5 mRNA (PMID 27188386)
- [NOG protein co-treated with Valproic Acid co-treated with dorsomorphin co-treated with 4-(5-benzo(1,3)dioxol-5-yl-4-pyridin-2-yl-1H-imidazol-2-yl)benzamide] results in decreased expression of ST7L mRNA (PMID 27188386)
- [NOG protein co-treated with Valproic Acid co-treated with dorsomorphin co-treated with 4-(5-benzo(1,3)dioxol-5-yl-4-pyridin-2-yl-1H-imidazol-2-yl)benzamide] results in decreased expression of ST8SIA2 mRNA (PMID 27188386)
- [NOG protein co-treated with Valproic Acid co-treated with dorsomorphin co-treated with 4-(5-benzo(1,3)dioxol-5-yl-4-pyridin-2-yl-1H-imidazol-2-yl)benzamide] results in decreased expression of STAG3L4 mRNA (PMID 27188386)
- [NOG protein co-treated with Valproic Acid co-treated with dorsomorphin co-treated with 4-(5-benzo(1,3)dioxol-5-yl-4-pyridin-2-yl-1H-imidazol-2-yl)benzamide] results in decreased expression of STAG3 mRNA (PMID 27188386)
- [NOG protein co-treated with Valproic Acid co-treated with dorsomorphin co-treated with 4-(5-benzo(1,3)dioxol-5-yl-4-pyridin-2-yl-1H-imidazol-2-yl)benzamide] results in decreased expression of STAMBPL1 mRNA (PMID 27188386)
- [NOG protein co-treated with Valproic Acid co-treated with dorsomorphin co-treated with 4-(5-benzo(1,3)dioxol-5-yl-4-pyridin-2-yl-1H-imidazol-2-yl)benzamide] results in decreased expression of STAT4 mRNA (PMID 27188386)
- [NOG protein co-treated with Valproic Acid co-treated with dorsomorphin co-treated with 4-(5-benzo(1,3)dioxol-5-yl-4-pyridin-2-yl-1H-imidazol-2-yl)benzamide] results in decreased expression of STAT5B mRNA (PMID 27188386)
- [NOG protein co-treated with Valproic Acid co-treated with dorsomorphin co-treated with 4-(5-benzo(1,3)dioxol-5-yl-4-pyridin-2-yl-1H-imidazol-2-yl)benzamide] results in decreased expression of STK32A mRNA (PMID 27188386)
- [NOG protein co-treated with Valproic Acid co-treated with dorsomorphin co-treated with 4-(5-benzo(1,3)dioxol-5-yl-4-pyridin-2-yl-1H-imidazol-2-yl)benzamide] results in decreased expression of STK38 mRNA (PMID 27188386)
- [NOG protein co-treated with Valproic Acid co-treated with dorsomorphin co-treated with 4-(5-benzo(1,3)dioxol-5-yl-4-pyridin-2-yl-1H-imidazol-2-yl)benzamide] results in decreased expression of STN1 mRNA (PMID 27188386)
- [NOG protein co-treated with Valproic Acid co-treated with dorsomorphin co-treated with 4-(5-benzo(1,3)dioxol-5-yl-4-pyridin-2-yl-1H-imidazol-2-yl)benzamide] results in decreased expression of STON1 mRNA (PMID 27188386)
- [NOG protein co-treated with Valproic Acid co-treated with dorsomorphin co-treated with 4-(5-benzo(1,3)dioxol-5-yl-4-pyridin-2-yl-1H-imidazol-2-yl)benzamide] results in decreased expression of STOX1 mRNA (PMID 27188386)
- [NOG protein co-treated with Valproic Acid co-treated with dorsomorphin co-treated with 4-(5-benzo(1,3)dioxol-5-yl-4-pyridin-2-yl-1H-imidazol-2-yl)benzamide] results in decreased expression of STRIP2 mRNA (PMID 27188386)
- [NOG protein co-treated with Valproic Acid co-treated with dorsomorphin co-treated with 4-(5-benzo(1,3)dioxol-5-yl-4-pyridin-2-yl-1H-imidazol-2-yl)benzamide] results in decreased expression of SUCLG2 mRNA (PMID 27188386)
- [NOG protein co-treated with Valproic Acid co-treated with dorsomorphin co-treated with 4-(5-benzo(1,3)dioxol-5-yl-4-pyridin-2-yl-1H-imidazol-2-yl)benzamide] results in decreased expression of SUGP2 mRNA (PMID 27188386)
- [NOG protein co-treated with Valproic Acid co-treated with dorsomorphin co-treated with 4-(5-benzo(1,3)dioxol-5-yl-4-pyridin-2-yl-1H-imidazol-2-yl)benzamide] results in decreased expression of SULF1 mRNA (PMID 27188386)
- [NOG protein co-treated with Valproic Acid co-treated with dorsomorphin co-treated with 4-(5-benzo(1,3)dioxol-5-yl-4-pyridin-2-yl-1H-imidazol-2-yl)benzamide] results in decreased expression of SUMO3 mRNA (PMID 27188386)
- [NOG protein co-treated with Valproic Acid co-treated with dorsomorphin co-treated with 4-(5-benzo(1,3)dioxol-5-yl-4-pyridin-2-yl-1H-imidazol-2-yl)benzamide] results in decreased expression of SYCE2 mRNA (PMID 27188386)
- [NOG protein co-treated with Valproic Acid co-treated with dorsomorphin co-treated with 4-(5-benzo(1,3)dioxol-5-yl-4-pyridin-2-yl-1H-imidazol-2-yl)benzamide] results in decreased expression of SYDE1 mRNA (PMID 27188386)
- [NOG protein co-treated with Valproic Acid co-treated with dorsomorphin co-treated with 4-(5-benzo(1,3)dioxol-5-yl-4-pyridin-2-yl-1H-imidazol-2-yl)benzamide] results in decreased expression of SYNC mRNA (PMID 27188386)
- [NOG protein co-treated with Valproic Acid co-treated with dorsomorphin co-treated with 4-(5-benzo(1,3)dioxol-5-yl-4-pyridin-2-yl-1H-imidazol-2-yl)benzamide] results in decreased expression of SYNGAP1 mRNA (PMID 27188386)
- [NOG protein co-treated with Valproic Acid co-treated with dorsomorphin co-treated with 4-(5-benzo(1,3)dioxol-5-yl-4-pyridin-2-yl-1H-imidazol-2-yl)benzamide] results in decreased expression of SYT11 mRNA (PMID 27188386)
- [NOG protein co-treated with Valproic Acid co-treated with dorsomorphin co-treated with 4-(5-benzo(1,3)dioxol-5-yl-4-pyridin-2-yl-1H-imidazol-2-yl)benzamide] results in decreased expression of SYT17 mRNA (PMID 27188386)
- [NOG protein co-treated with Valproic Acid co-treated with dorsomorphin co-treated with 4-(5-benzo(1,3)dioxol-5-yl-4-pyridin-2-yl-1H-imidazol-2-yl)benzamide] results in decreased expression of SYTL2 mRNA (PMID 27188386)
- [NOG protein co-treated with Valproic Acid co-treated with dorsomorphin co-treated with 4-(5-benzo(1,3)dioxol-5-yl-4-pyridin-2-yl-1H-imidazol-2-yl)benzamide] results in decreased expression of TAB2 mRNA (PMID 27188386)
- [NOG protein co-treated with Valproic Acid co-treated with dorsomorphin co-treated with 4-(5-benzo(1,3)dioxol-5-yl-4-pyridin-2-yl-1H-imidazol-2-yl)benzamide] results in decreased expression of TAF1B mRNA (PMID 27188386)
- [NOG protein co-treated with Valproic Acid co-treated with dorsomorphin co-treated with 4-(5-benzo(1,3)dioxol-5-yl-4-pyridin-2-yl-1H-imidazol-2-yl)benzamide] results in decreased expression of TAF8 mRNA (PMID 27188386)
- [NOG protein co-treated with Valproic Acid co-treated with dorsomorphin co-treated with 4-(5-benzo(1,3)dioxol-5-yl-4-pyridin-2-yl-1H-imidazol-2-yl)benzamide] results in decreased expression of TAGLN3 mRNA (PMID 27188386)
- [NOG protein co-treated with Valproic Acid co-treated with dorsomorphin co-treated with 4-(5-benzo(1,3)dioxol-5-yl-4-pyridin-2-yl-1H-imidazol-2-yl)benzamide] results in decreased expression of TAL2 mRNA (PMID 27188386)
- [NOG protein co-treated with Valproic Acid co-treated with dorsomorphin co-treated with 4-(5-benzo(1,3)dioxol-5-yl-4-pyridin-2-yl-1H-imidazol-2-yl)benzamide] results in decreased expression of TAPT1 mRNA (PMID 27188386)
- [NOG protein co-treated with Valproic Acid co-treated with dorsomorphin co-treated with 4-(5-benzo(1,3)dioxol-5-yl-4-pyridin-2-yl-1H-imidazol-2-yl)benzamide] results in decreased expression of TASOR mRNA (PMID 27188386)
- [NOG protein co-treated with Valproic Acid co-treated with dorsomorphin co-treated with 4-(5-benzo(1,3)dioxol-5-yl-4-pyridin-2-yl-1H-imidazol-2-yl)benzamide] results in decreased expression of TBC1D15 mRNA (PMID 27188386)
- [NOG protein co-treated with Valproic Acid co-treated with dorsomorphin co-treated with 4-(5-benzo(1,3)dioxol-5-yl-4-pyridin-2-yl-1H-imidazol-2-yl)benzamide] results in decreased expression of TBC1D24 mRNA (PMID 27188386)
- [NOG protein co-treated with Valproic Acid co-treated with dorsomorphin co-treated with 4-(5-benzo(1,3)dioxol-5-yl-4-pyridin-2-yl-1H-imidazol-2-yl)benzamide] results in decreased expression of TBC1D30 mRNA (PMID 27188386)
- [NOG protein co-treated with Valproic Acid co-treated with dorsomorphin co-treated with 4-(5-benzo(1,3)dioxol-5-yl-4-pyridin-2-yl-1H-imidazol-2-yl)benzamide] results in decreased expression of TBL1XR1 mRNA (PMID 27188386)
- [NOG protein co-treated with Valproic Acid co-treated with dorsomorphin co-treated with 4-(5-benzo(1,3)dioxol-5-yl-4-pyridin-2-yl-1H-imidazol-2-yl)benzamide] results in decreased expression of TCF3 mRNA (PMID 27188386)
- [NOG protein co-treated with Valproic Acid co-treated with dorsomorphin co-treated with 4-(5-benzo(1,3)dioxol-5-yl-4-pyridin-2-yl-1H-imidazol-2-yl)benzamide] results in decreased expression of TCIM mRNA (PMID 27188386)
- [NOG protein co-treated with Valproic Acid co-treated with dorsomorphin co-treated with 4-(5-benzo(1,3)dioxol-5-yl-4-pyridin-2-yl-1H-imidazol-2-yl)benzamide] results in decreased expression of TDP1 mRNA (PMID 27188386)
- [NOG protein co-treated with Valproic Acid co-treated with dorsomorphin co-treated with 4-(5-benzo(1,3)dioxol-5-yl-4-pyridin-2-yl-1H-imidazol-2-yl)benzamide] results in decreased expression of TDRD3 mRNA (PMID 27188386)
- [NOG protein co-treated with Valproic Acid co-treated with dorsomorphin co-treated with 4-(5-benzo(1,3)dioxol-5-yl-4-pyridin-2-yl-1H-imidazol-2-yl)benzamide] results in decreased expression of TDRKH mRNA (PMID 27188386)
- [NOG protein co-treated with Valproic Acid co-treated with dorsomorphin co-treated with 4-(5-benzo(1,3)dioxol-5-yl-4-pyridin-2-yl-1H-imidazol-2-yl)benzamide] results in decreased expression of TEAD2 mRNA (PMID 27188386)
